Mammalian Notch signaling pathway ( Notch signaling pathway Diagram )

Organism: Homo sapiens
Source: INOH (Pathway Commons 12) P168; GO: Notch signaling pathway (GO:0007219)

PMID: 10221902, 14973298, 14986688, 15288257

Contains the pathways:
- Notch secretory pathway (Mammal) ( Notch signaling pathway Diagram ) (followed by: ; )

Steps in order:

1. Binding
Inputs: Jagged1 [plasma membrane (integral to plasma membrane)] + Notch1 {form 1} [plasma membrane (integral to plasma membrane)]
Outputs: Jagged1:Notch1 [plasma membrane]
Where:
  Jagged1: any of JAG1
  Notch1 {form 1} = complex of NECD, NTM
  NECD: any of NOTCH1
  NTM: any of NOTCH1
  Jagged1:Notch1 = complex of Jagged1, Notch1 {form 2}
  Notch1 {form 2} = complex of NECD, NTM {cleavage site}
PMID: 10221902, 14986688, 15108805
Leads to: step 2

2. Cleavage
Inputs: NTM {cleavage site} [plasma membrane (integral to plasma membrane)]
Outputs: NEXT {cleavage site} [plasma membrane (integral to plasma membrane)] + NTMpeptide [plasma membrane (extrinsic to external side of plasma membrane)]
Catalysed by: TACE [plasma membrane (integral to plasma membrane)]
Where:
  NEXT: any of NOTCH1, NOTCH4, NOTCH2, NOTCH3
  NTMpeptide: any of NOTCH1, NOTCH4, NOTCH2, NOTCH3
  TACE: any of ADAM17
PMID: 14973298, 10882063, 10882062, 14986688, 12651094
Leads to: step 5

3. Binding
Inputs: Notch1 {form 1} [plasma membrane (integral to plasma membrane)] + DLL1 [plasma membrane (integral to plasma membrane)]
Outputs: DLL1:Notch1 [plasma membrane]
Where:
  DLL1: any of DLL1
  DLL1:Notch1 = complex of DLL1, Notch1 {form 2}
PMID: 10221902, 14986688, 15108805
Leads to: step 4

4. Cleavage
Inputs: NTM {cleavage site} [plasma membrane (integral to plasma membrane)]
Outputs: NEXT {cleavage site} [plasma membrane (integral to plasma membrane)] + NTMpeptide [plasma membrane (extrinsic to external side of plasma membrane)]
Catalysed by: TACE [plasma membrane (integral to plasma membrane)]
PMID: 14973298, 10882063, 10882062, 14986688, 12651094
Leads to: step 5

5. Cleavage
Inputs: NEXT {cleavage site} [plasma membrane (integral to plasma membrane)]
Outputs: Nbeta [plasma membrane (extrinsic to external side of plasma membrane)] + NICD [plasma membrane (extrinsic to internal side of plasma membrane)]
Catalysed by: presenilin [plasma membrane (integral to plasma membrane)]
Where:
  Nbeta: any of NOTCH1, NOTCH4, NOTCH2, NOTCH3
  NICD: any of NOTCH1, NOTCH4, NOTCH2, NOTCH3
  presenilin: any of PSEN1, PSEN2
PMID: 15288257, 14986688, 14973298, 12651094
Leads to: step 6

6. Translocation
Inputs: NICD [plasma membrane (extrinsic to internal side of plasma membrane)]
Outputs: NICD [nucleus]
PMID: 14973298, 14986688, 15288257
Leads to: step 7

7. Binding
Inputs: CBF1 + NICD
Outputs: NICD:CBF1
Compartment: nucleus
Where:
  CBF1: any of RBPJ
  NICD:CBF1 = complex of CBF1, NICD
PMID: 14973298, 14986688, 11112321, 15288257
Leads to: step 8

8. Binding
Inputs: MAML + p300 + NICD:CBF1
Outputs: Notch(ICN):CBF1:CoA
Compartment: nucleus
Where:
  MAML: any of MAML1, MAML2, MAML3
  p300: any of EP300, CREBBP
  Notch(ICN):CBF1:CoA = complex of p300, MAML, NICD:CBF1
PMID: 11112321, 15288257, 14973298
Leads to: step 9

9. Binding
Inputs: regulatory region of HES gene (IGS_0000036) + Notch(ICN):CBF1:CoA
Outputs: NICD:CBF1:CoA:DNA
Compartment: nucleus
Where:
  NICD:CBF1:CoA:DNA = complex of Notch(ICN):CBF1:CoA, HES gene
  HES gene = complex of coding region of HES gene (IMR_0001980), regulatory region of HES gene (IGS_0000036)
PMID: 11112321, 15288257, 14973298
Leads to: step 10

10. Transcription
Template: coding region of HES gene (IMR_0001980)
Product: transcript (IGS_0000037) (RNA)
Compartment: nucleus
PMID: 11112321, 15288257, 14973298

Members (sub-pathways included) (19): ADAM17, CREBBP, DLL1, EP300, FURIN, IGS_0000036, IGS_0000037, IMR_0001980, JAG1, MAML1, MAML2, MAML3, NOTCH1, NOTCH2, NOTCH3, NOTCH4, PSEN1, PSEN2, RBPJ